MNXR175361: chitin deacetylase

Reaction: acetate + Chitosan = CHITIN + H2O
Mass and charge balanced.
Compounds:
- acetate (MNXM26; chebi:30089), C2H3O2, charge -1, SMILES CC(=O)[O-]
- Chitosan (MNXM499367; seedM:cpd26712), C30H51N4O20*2, charge 1, SMILES [*]O[C@@H]1O[C@H](CO)[C@@H](O[C@@H]2O[C@H](CO)[C@@H](O[C@@H]3O[C@H](CO)[C@@H](O[C@@H]4O[C@H](CO)[C@@H](O[*])[C@H](O)[C@H]4NC(C)=O)[C@H](O)[C@H]3NC(C)=O)[C@H](O)[C@H]2[NH3+])[C@H](O)[C@H]1NC(C)=O
- CHITIN (MNXM727702; seedM:cpd22519), C32H52N4O21*2, charge 0, SMILES [*]O[C@@H]1O[C@H](CO)[C@@H](O[C@@H]2O[C@H](CO)[C@@H](O[C@@H]3O[C@H](CO)[C@@H](O[C@@H]4O[C@H](CO)[C@@H](O[*])[C@H](O)[C@H]4NC(C)=O)[C@H](O)[C@H]3NC(C)=O)[C@H](O)[C@H]2NC(C)=O)[C@H](O)[C@H]1NC(C)=O
- H2O (WATER; mnx:WATER), H2O, charge 0, SMILES [H]O[H]
EC numbers: 3.5.1.41 (chitin deacetylase)

The same reaction in each source database:
- ModelSEED rxn19293 (chitin deacetylase; CHITIN-DEACETYLASE-RXN.c; chitin amidohydrolase): H2O + CHITIN = Acetate + Chitosan
- ModelSEED rxn19295 (chitin deacetylase; CHITIN-DEACETYLASE-RXN.e; chitin amidohydrolase): H2O + CHITIN = Acetate + Chitosan
